MNXR194004: reaction in the MetaNetX namespace

Reaction: D-tagatopyranose [side 1] + an [HPr protein]-Npi-phospho-L-histidine [side 2] = an [HPr]-L-histidine [side 2] + alpha-D-tagatopyranose 1-phosphate [side 2]
Mass and charge balanced. Transport between compartments.
Compounds:
- D-tagatopyranose (MNXM1364099; chebi:4249), C6H12O6, charge 0, SMILES OCC1(O)OC[C@@H](O)[C@H](O)[C@@H]1O
- an [HPr protein]-Npi-phospho-L-histidine (MNXM162243; metacycM:Hpr-pi-phospho-L-histidines), C6H6N3O4P*2, charge -2, SMILES [*]N[C@@H](CC1=CN=CN1P(=O)([O-])[O-])C([*])=O
- an [HPr]-L-histidine (MNXM162244; metacycM:Hpr-Histidine), C6H7N3O*2, charge 0, SMILES [*]N[C@@H](CC1=CNC=N1)C([*])=O
- alpha-D-tagatopyranose 1-phosphate (MNXM731056; chebi:184379), C6H11O9P, charge -2, SMILES O=P([O-])([O-])OC[C@]1(O)OC[C@@H](O)[C@H](O)[C@@H]1O
EC numbers: 2.7.1

The same reaction in each source database:
- MetaCyc TRANS-RXN-416: an [HPr protein]-Npi-phospho-L-histidine [inside] + D-tagatopyranose [outside] => alpha-D-tagatopyranose 1-phosphate [inside] + an [HPr]-L-histidine [inside]
